# Hypokalemic periodic paralysis type 1
Organism: Homo sapiens
Source: DisGeNet, disease

Members (2):
CACNA1S, SCN4A